Decreased, anxiety
Key event 627, AOP-Wiki

Level of organisation: Individual
Component: process fear/anxiety related behavior (NBO:0000018), action decreased
Upstream events: Increased, serotonin (5-HT)
Downstream events: Decreased, sheltering

Part of:
- 5-hydroxytryptamine transporter (5-HTT; SERT) inhibition leading to decreased shelter seeking and increased predation (AOP 98, as key event)